MNXR177683: 3-methyladenine DNA glycosylase I

Reaction: DNA-with-Alkylated-Adenines + H2O = 3-methyladenine + DNA-containing-a-Purinic-Sites
Not balanced or not checked.
EC numbers: 3.2.2.20 (DNA-3-methyladenine glycosylase I)

The same reaction in each source database:
- ModelSEED rxn26131 (3-methyladenine DNA glycosylase I; DNA-3-methyladenine glycosidase I; DNA-3-methyladenine glycosylase I; RXN0-5189.c; alkylated-DNA glycohydrolase (releasing methyladenine and methylguanine); deoxyribonucleate 3-methyladenine glycosidase I): H2O + DNA-with-Alkylated-Adenines = 3-Methyladenine + DNA-containing-a-Purinic-Sites
- ModelSEED rxn38526 (RXN0-5189.e; 3-methyladenine DNA glycosylase I; DNA-3-methyladenine glycosidase I; DNA-3-methyladenine glycosylase I; alkylated-DNA glycohydrolase (releasing methyladenine and methylguanine); deoxyribonucleate 3-methyladenine glycosidase I): H2O + DNA-with-Alkylated-Adenines = 3-Methyladenine + DNA-containing-a-Purinic-Sites
